di-trans,poly-cis-Octaprenyl diphosphate
KEGG compound C17437
Also called: ditrans,pentacis-Octaprenyl diphosphate

[Properties]
  Formula: C40H68O7P2
  Exact mass: 722.4440
  Mol weight: 722.91

[Reactions]
  di-trans,poly-cis-Heptaprenyl diphosphate + Isopentenyl diphosphate <=> di-trans,poly-cis-Octaprenyl diphosphate + Diphosphate (R08751, EC 2.5.1.-)
  di-trans,poly-cis-Octaprenyl diphosphate + Isopentenyl diphosphate <=> di-trans,poly-cis-Nonaprenyl diphosphate + Diphosphate (R08752, EC 2.5.1.-)

[Classification]
  Lipids > PR  Prenol lipids > PR01 Isoprenoids > PR0107 C40 isoprenoids (tetraterpenes)

[Cross-references]
  PubChem: 96023787
  PDB-CCD: VTP[PDBj]
